Reactions and enzymes of one metabolic pathway
1. tRNA precursor with a 5' extension and a short 3' extension + H2O = tRNA precursor with a short 3' extension + tRNA fragment
   enzyme: ribonuclease P (EC 3.1.26.5) [Homo sapiens PRORP; Mus musculus Prorp; Saccharomyces cerevisiae S288C POP1, POP5, POP6, POP7, POP8, RPM2, RPP1, RPR2; Escherichia coli K-12 rnpA; Arabidopsis thaliana PRORP1, PRORP2, PRORP3; Bacillus subtilis subsp. subtilis str. 168 rnpA]
   note: natural substrates, nucleotide, protein
   ids: MetaCyc 3.1.26.5-RXN
2. tRNA precursor with a 5' extension and a short 3' extension + phosphate = tRNA precursor with a 5' extension + ribonucleoside diphosphate
   enzyme: tRNA nucleotidyltransferase (EC 2.7.7.56) [Bacillus subtilis subsp. subtilis str. 168 rph]
   note: natural substrates, nucleotide
   ids: MetaCyc RXN0-6481
3. tRNA precursor with a 5' extension and a short 3' extension = tRNA precursor with a 5' extension + ribonucleoside 5'-monophosphate
   enzyme: ribonuclease D (EC 3.1.13.5) [Escherichia coli K-12 rnd]
   note: natural substrates, nucleotide
   ids: MetaCyc RXN0-6483
4. tRNA precursor with a short 3' extension + phosphate = uncharged tRNA + ribonucleoside diphosphate
   enzyme: tRNA nucleotidyltransferase (EC 2.7.7.56) [Bacillus subtilis subsp. subtilis str. 168 rph]
   note: natural substrates, nucleotide
   ids: MetaCyc RXN0-6482
5. tRNA precursor with a short 3' extension = uncharged tRNA + nucleoside 5'-monophosphate
   enzyme: ribonuclease D (EC 3.1.13.5) [Escherichia coli K-12 rnd]
   note: natural substrates, nucleotide
   ids: MetaCyc RXN0-6484
6. tRNA precursor with a 5' extension + H2O = uncharged tRNA + tRNA fragment
   enzyme: ribonuclease P (EC 3.1.26.5) [Homo sapiens PRORP; Mus musculus Prorp; Saccharomyces cerevisiae S288C POP1, POP5, POP6, POP7, POP8, RPM2, RPP1, RPR2; Escherichia coli K-12 rnpA; Arabidopsis thaliana PRORP1, PRORP2, PRORP3; Bacillus subtilis subsp. subtilis str. 168 rnpA]
   note: natural substrates, nucleotide, protein
   ids: MetaCyc RXN0-6480
7. tRNA precursor with a 5' extension and a long 3' trailer + H2O = tRNA precursor with a 5' extension + ribonucleoside 5'-monophosphate
   enzyme: exoribonuclease II (EC 3.1.13.1) [Homo sapiens DIS3L, ERI1, HELZ2, ISG20; Mus musculus Dis3l, Eri1, Helz2, Isg20; Saccharomyces cerevisiae S288C DSS1; Escherichia coli K-12 rnb, rnr; Arabidopsis thaliana RICE1, RICE2, RNR1; Bacillus subtilis subsp. subtilis str. 168 rnr]
   note: natural substrates, nucleotide
   ids: MetaCyc RXN0-4222
8. polycistronic tRNA precursor + H2O = tRNA precursor with a 5' extension and a long 3' trailer + polycistronic tRNA precursor
   enzyme: ribonuclease E (EC 3.1.26.12) [Escherichia coli K-12 rne]
   note: natural substrates, generic, polymer, nucleotide
   ids: MetaCyc RXN0-6478
9. tRNA precursor with a 5' extension and a long 3' trailer + H2O = tRNA precursor with a 5' extension and a short 3' extension + nucleoside 5'-monophosphate
   enzyme: exoribonuclease II (EC 3.1.13.1) [Homo sapiens DIS3L, ERI1, HELZ2, ISG20; Mus musculus Dis3l, Eri1, Helz2, Isg20; Saccharomyces cerevisiae S288C DSS1; Escherichia coli K-12 rnb, rnr; Arabidopsis thaliana RICE1, RICE2, RNR1; Bacillus subtilis subsp. subtilis str. 168 rnr]
   note: natural substrates, nucleotide
   ids: MetaCyc RXN0-6479
10. polycistronic tRNA precursor + H2O = tRNA precursor with a 5' extension and a short 3' extension + polycistronic tRNA precursor
   enzyme: ribonuclease E (EC 3.1.26.12) [Escherichia coli K-12 rne]
   note: natural substrates, generic, polymer, nucleotide
   ids: MetaCyc RXN0-6485
Gene names in square brackets are Swiss-Prot proteins with that EC number.

Pathway: tRNA processing (MetaCyc pathway; reactions matched in BKMS-react)